Pathway: L-isoleucine biosynthesis
Organism: Rhodopseudomonas palustris (strain BisB5)

Class: Amino-acid biosynthesis

Sub-pathway: L-isoleucine from 2-oxobutanoate
Step 2 of 4: Ketol-acid reductoisomerase (NADP(+)), gene ilvC (RPD_2102), UniProt Q139A2, EC 1.1.1.86
  (2R)-2,3-dihydroxy-3-methylbutanoate + NADP(+) = (2S)-2-acetolactate + NADPH + H(+) [RHEA:22068]
  (2R,3R)-2,3-dihydroxy-3-methylpentanoate + NADP(+) = (S)-2-ethyl-2-hydroxy-3-oxobutanoate + NADPH + H(+) [RHEA:13493]
  Cofactors: Mg(2+)
  Evidence for the pathway: by sequence model
